mono-trans, poly-cis decaprenyl phosphate biosynthesis (MetaCyc pathway)

5 reactions in ModelSEED biochemistry, ordered through shared intermediates.

1. Isopentenyldiphosphate <=> DMAPP
  Isopentenyl-diphosphate delta3-delta2-isomerase, rxn00830; EC 5.3.3.2; dG'0 -1.2 +/- 0.0 kcal/mol (openTECR)
2. Isopentenyldiphosphate + DMAPP => PPi + Geranyldiphosphate
  GPPSYN-RXN, rxn01213; EC 2.5.1.1
3. Isopentenyldiphosphate + Geranyldiphosphate => PPi + (2Z,6E)-Farnesyl diphosphate
  Z-farnesyl diphosphate synthase, rxn14126; EC 2.5.1.68
4. 7 Isopentenyldiphosphate + (2Z,6E)-Farnesyl diphosphate => 7 PPi + (2Z,6Z,10Z,14Z,18Z,22Z,26Z,30Z,34E)-Decaprenyl diphosphate
  (2Z,6E)-farnesyl-diphosphate:isopentenyl-diphosphate farnesylcistransferase (adding 7 isopentenyl units), rxn16106; EC 2.5.1.86
5. H2O + (2Z,6Z,10Z,14Z,18Z,22Z,26Z,30Z,34E)-Decaprenyl diphosphate => Phosphate + H+ + Decaprenol phosphate
  RXN-11027.c, rxn21321; EC 3.6.1.-; dG'0 -6.7 +/- 1.5 kcal/mol (dGPredictor)

Classes: Polyprenyl Biosynthesis; Cell Wall Biosynthesis; Cell Structure Biosynthesis; Cofactor, Prosthetic Group, Electron Carrier, and Vitamin Biosynthesis

Contained in: superpathway of mycolyl-arabinogalactan-peptidoglycan complex biosynthesis

Contains: geranyl diphosphate biosynthesis